A KEGG ortholog group

## Pathways
  Cell adhesion molecules (map04514)

## Functional classification
  KEGG Orthology (KO) > Brite Hierarchies > Protein families: signaling and cellular processes > Cell adhesion molecules
  KEGG Orthology (KO) > Brite Hierarchies > Protein families: signaling and cellular processes > CD molecules
  KEGG Orthology (KO) > Brite Hierarchies > Protein families: signaling and cellular processes > Lectins
  Cell adhesion molecules > Immunoglobulin superfamily > SIGLEC family
  CD molecules > Proteins
  Lectins > I-type lectins (Siglecs)

The ortholog described above: sialoadhesin
KEGG ortholog K06548
Symbol: SN, SIGLEC1, CD169

## Genes in model organisms
  Homo sapiens (human): SIGLEC1
  Mus musculus (house mouse): Siglec1
  Rattus norvegicus (rat): Siglec1

## References
  Hartnell A et al. Characterization of human sialoadhesin, a sialic acid binding receptor expressed by resident and inflammatory macrophage populations. Blood 97:288-96 (2001) doi:10.1182/blood.V97.1.288
